Pathway figure: LncRNA-MALAT1 acting as ceRNAs and its involvement in the EMT process of retinopathy and regulating the corresponding signaling pathway factors
Paper: LncRNA MALAT1’s role in the development of retinopathy: A review. Gukun Yang, et al. Medicine (Baltimore). 2025 Mar 21;104(12). PMC11936551, F2
Text mining of the figure suggests these Homo sapiens genes: MALAT1, BUB1, IGF2BP3, ATAD2, CDH5, STAT3, STX17, PDE6G, SAG, VEGFA, GUCA1A, ATG7, CTNNB1, ICAM1

Caption: Schematic diagram of lncRNA-MALAT1 acting as ceRNAs and its involvement in the EMT process of retinopathy and regulating the corresponding signaling pathway factors. ceRNA = competing endogenous RNA, lncRNA = long noncoding RNA, MALAT1 = metastasis-associated lung adenocarcinoma transcript 1, EMT = epithelial-mesenchymal transition
